# Chorismate synthase (gene AROC, UniProt A6L3D0, HMDBP12978); also called CS, 5-enolpyruvylshikimate-3-phosphate phospholyase

Organism: Phocaeicola vulgatus ATCC 8482
EC: 4.2.3.5
Specific function: Catalyzes the anti-1,4-elimination of the C-3 phosphate and the C-6 proR hydrogen from 5-enolpyruvylshikimate-3-phosphate (EPSP) to yield chorismate, which is the branch point compound that serves as the starting substrate for the three terminal pathways of aromatic amino acid biosynthesis. This reaction introduces a second double bond into the aromatic ring system.
Domains: Chorismate_synt (PF01264)

## Pathways
Biosynthesis of amino acids (map01230); Biosynthesis of secondary metabolites (map01110); chorismate biosynthesis; Phenylalanine, tyrosine and tryptophan biosynthesis (map00400)

## Associated metabolites
D-Erythrose

## Gene Ontology
Biological process: cellular amino acid biosynthetic process; aromatic amino acid family biosynthetic process; chorismate biosynthetic process
Molecular function: chorismate synthase activity

## References
PMID 17579514